B-cell CLL/lymphoma 9 protein
KEGG ortholog K22649
Symbol: BCL9, BCL9L

## Functional classification
* KEGG Orthology (KO) > Not Included in Pathway or Brite > Unclassified: genetic information processing > Transcription

## Genes in model organisms
* Homo sapiens (human): BCL9L, BCL9
* Mus musculus (house mouse): Bcl9, Bcl9l
* Rattus norvegicus (rat): Bcl9l, Bcl9
* Danio rerio (zebrafish): bcl9l, bcl9

## Cross-references
* GO: 0008013

## References
* Willis TG et al. Molecular cloning of translocation t(1;14)(q21;q32) defines a novel gene (BCL9) at chromosome 1q21. Blood 91:1873-81 (1998) PMID:9490669
* Brembeck FH et al. Essential role of BCL9-2 in the switch between beta-catenin's adhesive and transcriptional functions. Genes Dev 18:2225-30 (2004) PMID:15371335
